# (Gal)1 (Glc)1 (Ser/Thr)1
KEGG glycan G11094

## Properties
- Mass: 324.3 (Ser/Thr)
- Composition: (Gal)1 (Glc)1 (Ser/Thr)1

## Cross-references
- CCSD
- GlyTouCan: G92177ZW
- JCGGDB: JCGG-STR025218
